Kinetic measurements of one enzymatic reaction
Arabidopsis thaliana: glutathione gamma-glutamylcysteinyltransferase (EC 2.3.2.15), PCS1 (Q9S7Z3). Source: Phytochelatin synthase catalyzes key step in turnover of glutathione conjugates (PMID 12620355).
  - forward direction; cofactor Cd2+; recombinant; pH 8.2, 35 °C; concentration(Cd2+) 3e-05 M, concentration(S-(Gluthathionyl)-bimane) 0.001 M, kcat 3.9e-12 ± 4e-13 katal
Silene cucubalus: glutathione gamma-glutamylcysteinyltransferase (EC 2.3.2.15).
  - forward direction; pH 8.2, 35 °C; concentration(Cd2+) 0.0001 M, Km(S-(Gluthathionyl)-bimane) 0.0015 M
Silene cucubalus: glutathione gamma-glutamylcysteinyltransferase (EC 2.3.2.15). Source: Phytochelatin synthase catalyzes key step in turnover of glutathione conjugates (PMID 12620355).
  - forward direction; inhibited by Reduced glutathione
  values for wildtype, pH 8.2, 35.0 °C: Km(S-(Gluthathionyl)-bimane) 0.0015 M
Silene cucubalus: glutathione gamma-glutamylcysteinyltransferase (EC 2.3.2.15). Source: Phytochelatins, the heavy-metal-binding peptides of plants, are synthesized from glutathione by a specific gamma-glutamylcysteine dipeptidyl transpeptidase (phytochelatin synthase) (PMID 16594069).
  - forward direction; activated by Cd2+; pH 8, 35 °C; Km(S-(Gluthathionyl)-bimane) 0.0015 M, concentration(S-(Gluthathionyl)-bimane) 0 to 0.01 M, concentration(Cd2+) 0.0001 M, specific enz. activity 4.63e-07 katal g^-1

Reaction: [Glu(-Cys)]n-Gly + S-(Gluthathionyl)-bimane <-> Glycine + S-Bimane-[Glu(-Cys)]n+1-Gly (SABIO-RK)
MetaNetX Reaction: MNXR132149